Acetohexamide
Homo sapiens, Comparative Toxicogenomics Database, MeSH D000092

Acetohexamide binds to protein:
- ALB (PMID 20435530)

Acetohexamide binds to protein modified form:
- ALB (PMID 20829128)

Interactions in context:
- DHRS3 protein results in increased metabolism of Acetohexamide (PMID 25451588)
